Pathway: dTTP biosynthesis
Organism: Xanthomonas euvesicatoria pv. vesicatoria (strain 85-10) (Xanthomonas campestris pv. vesicatoria)

Class: Pyrimidine metabolism

Member: Thymidylate synthase, gene thyA (XCV0895), UniProt Q3BX87, EC 2.1.1.45
  dUMP + (6R)-5,10-methylene-5,6,7,8-tetrahydrofolate = 7,8-dihydrofolate + dTMP [RHEA:12104]
  Location: Cytoplasm
  Evidence for the pathway: by sequence model
